MNXR170425: reaction in the MetaNetX namespace

Reaction: (3R)-hydroxyheptanoyl-[ACP] (MNXM1090825) + NADP(+) (MNXM5) = 3-oxoheptanoyl-[ACP] (MNXM1091344) + NADPH (MNXM738702)
Not balanced or not checked.
Compounds:
- (3R)-hydroxyheptanoyl-[ACP] (MNXM1090825; rheaG:14092)
- NADP(+) (MNXM5; chebi:58349), C21H25N7O17P3, charge -3, SMILES NC(=O)C1=CC=C[N+]([C@@H]2O[C@H](COP(=O)([O-])OP(=O)([O-])OC[C@H]3O[C@@H](N4C=NC5=C4N=CN=C5N)[C@H](OP(=O)([O-])[O-])[C@@H]3O)[C@@H](O)[C@H]2O)=C1
- 3-oxoheptanoyl-[ACP] (MNXM1091344; rheaG:9943)
- NADPH (MNXM738702; chebi:57783), C21H26N7O17P3, charge -4, SMILES NC(=O)C1=CN([C@@H]2O[C@H](COP(=O)([O-])OP(=O)([O-])OC[C@H]3O[C@@H](N4C=NC5=C4N=CN=C5N)[C@H](OP(=O)([O-])[O-])[C@@H]3O)[C@@H](O)[C@H]2O)C=CC1

The same reaction in each source database:
- Rhea 55104: 3-oxoheptanoyl-[ACP] + NADPH + H(+) = (3R)-hydroxyheptanoyl-[ACP] + NADP(+)
